MNXR106628: Methionine racemase

Reaction: D-methionine = L-methionine
Mass and charge balanced.
EC numbers: 5.1.1.10 (amino-acid racemase); 5.1.1.2 (methionine racemase)

The same reaction in each source database:
- BiGG DLMETR (Methionine racemase): D-Methionine = L-Methionine
- BiGG METRR: H+ + D-Methionine = L-Methionine
- KEGG R00655 (methionine racemase): L-Methionine <=> D-Methionine
- MetaCyc METHIONINE-RACEMASE-RXN: L-methionine <=> D-methionine
- Rhea 12492: L-methionine = D-methionine
- ModelSEED rxn00457 (methionine racemase; L-Methionine racemase; R00655): L-Methionine = D-Methionine
